MNXR170158: reaction in the MetaNetX namespace

Reaction: CDP (MNXM1102191) + H(+) (MNXM1) + alpha,alpha-trehalose 6-phosphate (MNXM448) = D-glucose 6-phosphate (MNXM1364111) + CDP-alpha-D-glucose (MNXM731662)
Mass and charge balanced.
Compounds:
- CDP (MNXM1102191; chebi:58069), C9H12N3O11P2, charge -3, SMILES NC1=NC(=O)N([C@@H]2O[C@H](COP(=O)([O-])OP(=O)([O-])[O-])[C@@H](O)[C@H]2O)C=C1
- H(+) (MNXM1; mnx:PROTON), H, charge 1, SMILES [H+]
- alpha,alpha-trehalose 6-phosphate (MNXM448; chebi:58429), C12H21O14P, charge -2, SMILES O=P([O-])([O-])OC[C@H]1O[C@H](O[C@H]2O[C@H](CO)[C@@H](O)[C@H](O)[C@H]2O)[C@H](O)[C@@H](O)[C@@H]1O
- D-glucose 6-phosphate (MNXM1364111; chebi:61548), C6H11O9P, charge -2, SMILES O=P([O-])([O-])OC[C@H]1OC(O)[C@H](O)[C@@H](O)[C@@H]1O
- CDP-alpha-D-glucose (MNXM731662; chebi:137927), C15H23N3O16P2, charge -2, SMILES NC1=NC(=O)N([C@@H]2O[C@H](COP(=O)([O-])OP(=O)([O-])O[C@H]3O[C@H](CO)[C@@H](O)[C@H](O)[C@H]3O)[C@@H](O)[C@H]2O)C=C1

The same reaction in each source database:
- Rhea 53884: CDP-alpha-D-glucose + D-glucose 6-phosphate = alpha,alpha-trehalose 6-phosphate + CDP + H(+)
